tris(chloroethyl)phosphate
Mus musculus, Comparative Toxicogenomics Database, MeSH C031324

Tris(chloroethyl)phosphate results in decreased expression of mRNA:
- Cyp27a1, Cyp7a1, Cyp8b1, Fgf21, Nr1h4, Ppara (PMID 35780845)
- Cyp11a1, Cyp17a1, Hsd17b13, Hsd3b1, Tspo (PMID 26049154)
- Gsta1, Ldlr, Star (PMID 26183808)

Tris(chloroethyl)phosphate results in increased expression of mRNA:
- Cat, Gpx1, Gpx2, Gsta1, Ldlr, Sod1, Sod2 (PMID 26049154)
- Cd36, Fasn, Lpl, Pparg, Srebf1 (PMID 35780845)

Tris(chloroethyl)phosphate results in decreased expression of protein:
- Cyp27a1, Nr0b2, Nr1h4, Ppara (PMID 35780845)

Tris(chloroethyl)phosphate results in increased expression of protein:
- Fasn, Pparg, Srebf1 (PMID 35780845)

Tris(chloroethyl)phosphate results in increased activity of protein:
- Cat (PMID 26183808)
- Gpt (PMID 35780845)

Interactions in context:
- [tris(2-butoxyethyl) phosphate co-treated with IMOL S-140 co-treated with tri-(2-chloroisopropyl)phosphate co-treated with tris(1,3-dichloro-2-propyl)phosphate co-treated with triphenyl phosphate co-treated with santicizer 148 co-treated with tris(chloroethyl)phosphate co-treated with 2-ethylhexyldiphenylphosphate co-treated with tributyl phosphate] results in decreased expression of ADM mRNA (PMID 33367866)
- [tris(2-butoxyethyl) phosphate co-treated with IMOL S-140 co-treated with tri-(2-chloroisopropyl)phosphate co-treated with tris(1,3-dichloro-2-propyl)phosphate co-treated with triphenyl phosphate co-treated with santicizer 148 co-treated with tris(chloroethyl)phosphate co-treated with 2-ethylhexyldiphenylphosphate co-treated with tributyl phosphate] results in increased expression of ADM2 mRNA (PMID 33367866)
- [tris(2-butoxyethyl) phosphate co-treated with IMOL S-140 co-treated with tri-(2-chloroisopropyl)phosphate co-treated with tris(1,3-dichloro-2-propyl)phosphate co-treated with triphenyl phosphate co-treated with santicizer 148 co-treated with tris(chloroethyl)phosphate co-treated with 2-ethylhexyldiphenylphosphate co-treated with tributyl phosphate] results in decreased expression of APLNR mRNA (PMID 33367866)
- [tris(2-butoxyethyl) phosphate co-treated with IMOL S-140 co-treated with tri-(2-chloroisopropyl)phosphate co-treated with tris(1,3-dichloro-2-propyl)phosphate co-treated with triphenyl phosphate co-treated with santicizer 148 co-treated with tris(chloroethyl)phosphate co-treated with 2-ethylhexyldiphenylphosphate co-treated with tributyl phosphate] results in increased expression of ASNS mRNA (PMID 33367866)
- [tris(2-butoxyethyl) phosphate co-treated with IMOL S-140 co-treated with tri-(2-chloroisopropyl)phosphate co-treated with tris(1,3-dichloro-2-propyl)phosphate co-treated with triphenyl phosphate co-treated with santicizer 148 co-treated with tris(chloroethyl)phosphate co-treated with 2-ethylhexyldiphenylphosphate co-treated with tributyl phosphate] results in increased expression of ATF4 mRNA (PMID 33367866)
- [tris(2-butoxyethyl) phosphate co-treated with IMOL S-140 co-treated with tri-(2-chloroisopropyl)phosphate co-treated with tris(1,3-dichloro-2-propyl)phosphate co-treated with triphenyl phosphate co-treated with santicizer 148 co-treated with tris(chloroethyl)phosphate co-treated with 2-ethylhexyldiphenylphosphate co-treated with tributyl phosphate] results in decreased expression of C3AR1 mRNA (PMID 33367866)
- Chenodeoxycholic Acid inhibits the reaction [tris(chloroethyl)phosphate results in increased expression of CD36 mRNA] (PMID 35780845)
- [tris(2-butoxyethyl) phosphate co-treated with IMOL S-140 co-treated with tri-(2-chloroisopropyl)phosphate co-treated with tris(1,3-dichloro-2-propyl)phosphate co-treated with triphenyl phosphate co-treated with santicizer 148 co-treated with tris(chloroethyl)phosphate co-treated with 2-ethylhexyldiphenylphosphate co-treated with tributyl phosphate] results in decreased expression of CDH5 mRNA (PMID 33367866)
- [tris(2-butoxyethyl) phosphate co-treated with IMOL S-140 co-treated with tri-(2-chloroisopropyl)phosphate co-treated with tris(1,3-dichloro-2-propyl)phosphate co-treated with triphenyl phosphate co-treated with santicizer 148 co-treated with tris(chloroethyl)phosphate co-treated with 2-ethylhexyldiphenylphosphate co-treated with tributyl phosphate] results in decreased expression of COL10A1 mRNA (PMID 33367866)
- [tris(2-butoxyethyl) phosphate co-treated with IMOL S-140 co-treated with tri-(2-chloroisopropyl)phosphate co-treated with tris(1,3-dichloro-2-propyl)phosphate co-treated with triphenyl phosphate co-treated with santicizer 148 co-treated with tris(chloroethyl)phosphate co-treated with 2-ethylhexyldiphenylphosphate co-treated with tributyl phosphate] results in decreased expression of COL13A1 mRNA (PMID 33367866)
- [tris(2-butoxyethyl) phosphate co-treated with IMOL S-140 co-treated with tri-(2-chloroisopropyl)phosphate co-treated with tris(1,3-dichloro-2-propyl)phosphate co-treated with triphenyl phosphate co-treated with santicizer 148 co-treated with tris(chloroethyl)phosphate co-treated with 2-ethylhexyldiphenylphosphate co-treated with tributyl phosphate] results in decreased expression of COL24A1 mRNA (PMID 33367866)
- [tris(2-butoxyethyl) phosphate co-treated with IMOL S-140 co-treated with tri-(2-chloroisopropyl)phosphate co-treated with tris(1,3-dichloro-2-propyl)phosphate co-treated with triphenyl phosphate co-treated with santicizer 148 co-treated with tris(chloroethyl)phosphate co-treated with 2-ethylhexyldiphenylphosphate co-treated with tributyl phosphate] results in decreased expression of CSF1R mRNA (PMID 33367866)
- [tris(2-butoxyethyl) phosphate co-treated with IMOL S-140 co-treated with tri-(2-chloroisopropyl)phosphate co-treated with tris(1,3-dichloro-2-propyl)phosphate co-treated with triphenyl phosphate co-treated with santicizer 148 co-treated with tris(chloroethyl)phosphate co-treated with 2-ethylhexyldiphenylphosphate co-treated with tributyl phosphate] results in increased expression of CTH mRNA (PMID 33367866)
- Chenodeoxycholic Acid inhibits the reaction [tris(chloroethyl)phosphate results in decreased expression of CYP27A1 mRNA] (PMID 35780845)
- Chenodeoxycholic Acid inhibits the reaction [tris(chloroethyl)phosphate results in decreased expression of CYP27A1 protein] (PMID 35780845)
- Chenodeoxycholic Acid inhibits the reaction [tris(chloroethyl)phosphate results in decreased expression of CYP7A1 mRNA] (PMID 35780845)
- Chenodeoxycholic Acid inhibits the reaction [tris(chloroethyl)phosphate results in decreased expression of CYP8B1 mRNA] (PMID 35780845)
- [tris(2-butoxyethyl) phosphate co-treated with IMOL S-140 co-treated with tri-(2-chloroisopropyl)phosphate co-treated with tris(1,3-dichloro-2-propyl)phosphate co-treated with triphenyl phosphate co-treated with santicizer 148 co-treated with tris(chloroethyl)phosphate co-treated with 2-ethylhexyldiphenylphosphate co-treated with tributyl phosphate] results in increased expression of DDIT3 mRNA (PMID 33367866)
- Chenodeoxycholic Acid inhibits the reaction [tris(chloroethyl)phosphate results in increased expression of FASN protein] (PMID 35780845)
- [tris(2-butoxyethyl) phosphate co-treated with IMOL S-140 co-treated with tri-(2-chloroisopropyl)phosphate co-treated with tris(1,3-dichloro-2-propyl)phosphate co-treated with triphenyl phosphate co-treated with santicizer 148 co-treated with tris(chloroethyl)phosphate co-treated with 2-ethylhexyldiphenylphosphate co-treated with tributyl phosphate] results in increased expression of FGF21 mRNA (PMID 33367866)
- [tris(2-butoxyethyl) phosphate co-treated with IMOL S-140 co-treated with tri-(2-chloroisopropyl)phosphate co-treated with tris(1,3-dichloro-2-propyl)phosphate co-treated with triphenyl phosphate co-treated with santicizer 148 co-treated with tris(chloroethyl)phosphate co-treated with 2-ethylhexyldiphenylphosphate co-treated with tributyl phosphate] results in increased expression of FLCN mRNA (PMID 33367866)
- [tris(2-butoxyethyl) phosphate co-treated with IMOL S-140 co-treated with tri-(2-chloroisopropyl)phosphate co-treated with tris(1,3-dichloro-2-propyl)phosphate co-treated with triphenyl phosphate co-treated with santicizer 148 co-treated with tris(chloroethyl)phosphate co-treated with 2-ethylhexyldiphenylphosphate co-treated with tributyl phosphate] results in increased expression of GDF15 mRNA (PMID 33367866)
- Chenodeoxycholic Acid inhibits the reaction [tris(chloroethyl)phosphate results in increased activity of GPT protein] (PMID 35780845)
- Chenodeoxycholic Acid inhibits the reaction [tris(chloroethyl)phosphate results in increased expression of LPL mRNA] (PMID 35780845)
- Chenodeoxycholic Acid inhibits the reaction [tris(chloroethyl)phosphate results in decreased expression of NR0B2 protein] (PMID 35780845)
- Chenodeoxycholic Acid inhibits the reaction [tris(chloroethyl)phosphate results in decreased expression of NR1H4 mRNA] (PMID 35780845)
- Chenodeoxycholic Acid inhibits the reaction [tris(chloroethyl)phosphate results in decreased expression of NR1H4 protein] (PMID 35780845)
- [tris(2-butoxyethyl) phosphate co-treated with IMOL S-140 co-treated with tri-(2-chloroisopropyl)phosphate co-treated with tris(1,3-dichloro-2-propyl)phosphate co-treated with triphenyl phosphate co-treated with santicizer 148 co-treated with tris(chloroethyl)phosphate co-treated with 2-ethylhexyldiphenylphosphate co-treated with tributyl phosphate] results in increased expression of PCK2 mRNA (PMID 33367866)
- Chenodeoxycholic Acid inhibits the reaction [tris(chloroethyl)phosphate results in decreased expression of PPARA mRNA] (PMID 35780845)
- Chenodeoxycholic Acid inhibits the reaction [tris(chloroethyl)phosphate results in decreased expression of PPARA protein] (PMID 35780845)
- Chenodeoxycholic Acid inhibits the reaction [tris(chloroethyl)phosphate results in increased expression of PPARG mRNA] (PMID 35780845)
- Chenodeoxycholic Acid inhibits the reaction [tris(chloroethyl)phosphate results in increased expression of PPARG protein] (PMID 35780845)
- [tris(2-butoxyethyl) phosphate co-treated with IMOL S-140 co-treated with tri-(2-chloroisopropyl)phosphate co-treated with tris(1,3-dichloro-2-propyl)phosphate co-treated with triphenyl phosphate co-treated with santicizer 148 co-treated with tris(chloroethyl)phosphate co-treated with 2-ethylhexyldiphenylphosphate co-treated with tributyl phosphate] results in decreased expression of PTPRB mRNA (PMID 33367866)
- [tris(2-butoxyethyl) phosphate co-treated with IMOL S-140 co-treated with tri-(2-chloroisopropyl)phosphate co-treated with tris(1,3-dichloro-2-propyl)phosphate co-treated with triphenyl phosphate co-treated with santicizer 148 co-treated with tris(chloroethyl)phosphate co-treated with 2-ethylhexyldiphenylphosphate co-treated with tributyl phosphate] results in decreased expression of RUNX2 mRNA (PMID 33367866)
- [tris(2-butoxyethyl) phosphate co-treated with IMOL S-140 co-treated with tri-(2-chloroisopropyl)phosphate co-treated with tris(1,3-dichloro-2-propyl)phosphate co-treated with triphenyl phosphate co-treated with santicizer 148 co-treated with tris(chloroethyl)phosphate co-treated with 2-ethylhexyldiphenylphosphate co-treated with tributyl phosphate] results in decreased expression of RUNX3 mRNA (PMID 33367866)
- [tris(2-butoxyethyl) phosphate co-treated with IMOL S-140 co-treated with tri-(2-chloroisopropyl)phosphate co-treated with tris(1,3-dichloro-2-propyl)phosphate co-treated with triphenyl phosphate co-treated with santicizer 148 co-treated with tris(chloroethyl)phosphate co-treated with 2-ethylhexyldiphenylphosphate co-treated with tributyl phosphate] results in decreased expression of SMPD3 mRNA (PMID 33367866)
- [tris(2-butoxyethyl) phosphate co-treated with IMOL S-140 co-treated with tri-(2-chloroisopropyl)phosphate co-treated with tris(1,3-dichloro-2-propyl)phosphate co-treated with triphenyl phosphate co-treated with santicizer 148 co-treated with tris(chloroethyl)phosphate co-treated with 2-ethylhexyldiphenylphosphate co-treated with tributyl phosphate] results in decreased expression of SP7 mRNA (PMID 33367866)
- Chenodeoxycholic Acid inhibits the reaction [tris(chloroethyl)phosphate results in increased expression of SREBF1 mRNA] (PMID 35780845)
- Chenodeoxycholic Acid inhibits the reaction [tris(chloroethyl)phosphate results in increased expression of SREBF1 protein] (PMID 35780845)
- [tris(2-butoxyethyl) phosphate co-treated with IMOL S-140 co-treated with tri-(2-chloroisopropyl)phosphate co-treated with tris(1,3-dichloro-2-propyl)phosphate co-treated with triphenyl phosphate co-treated with santicizer 148 co-treated with tris(chloroethyl)phosphate co-treated with 2-ethylhexyldiphenylphosphate co-treated with tributyl phosphate] results in increased expression of TRIB3 mRNA (PMID 33367866)

Effects on cell and tissue processes:
- tris(chloroethyl)phosphate affects ADP metabolic process, in Liver (PMID 35780845)
- [tris(chloroethyl)phosphate affects ADP metabolic process] which results in increased abundance of Adenosine Diphosphate Ribose, in Liver (PMID 35780845)
- tris(chloroethyl)phosphate affects benzoate metabolic process, in Liver (PMID 35780845)
- [tris(chloroethyl)phosphate affects benzoate metabolic process] which results in increased abundance of 2-methoxybenzoic acid, in Liver (PMID 35780845)
- tris(chloroethyl)phosphate affects bile acid metabolic process, in Liver (PMID 35780845)
- [tris(chloroethyl)phosphate affects bile acid metabolic process] which affects the abundance of Bile Acids and Salts, in Liver (PMID 35780845)
- [[tris(chloroethyl)phosphate affects bile acid metabolic process] which affects the abundance of Bile Acids and Salts] which results in decreased abundance of 12-ketolithocholic acid, in Liver (PMID 35780845)
- [[tris(chloroethyl)phosphate affects bile acid metabolic process] which affects the abundance of Bile Acids and Salts] which results in decreased abundance of 7-ketodeoxycholic acid, in Liver (PMID 35780845)
- [[tris(chloroethyl)phosphate affects bile acid metabolic process] which affects the abundance of Bile Acids and Salts] which results in decreased abundance of 7-ketolithocholic acid, in Liver (PMID 35780845)
- [[tris(chloroethyl)phosphate affects bile acid metabolic process] which affects the abundance of Bile Acids and Salts] which results in decreased abundance of Cholic Acid, in Liver (PMID 35780845)
- [[tris(chloroethyl)phosphate affects bile acid metabolic process] which affects the abundance of Bile Acids and Salts] which results in decreased abundance of hyodeoxycholic acid, in Liver (PMID 35780845)
- [[tris(chloroethyl)phosphate affects bile acid metabolic process] which affects the abundance of Bile Acids and Salts] which results in decreased abundance of muricholic acid, in Liver (PMID 35780845)
- [[tris(chloroethyl)phosphate affects bile acid metabolic process] which affects the abundance of Bile Acids and Salts] which results in decreased abundance of Taurochenodeoxycholic Acid, in Liver (PMID 35780845)
- tris(chloroethyl)phosphate affects carnitine metabolic process, in Liver (PMID 35780845)
- [tris(chloroethyl)phosphate affects carnitine metabolic process] which results in increased abundance of tiglylcarnitine, in Liver (PMID 35780845)
- tris(chloroethyl)phosphate results in decreased cell population proliferation, in Testis, Sertoli Cells (PMID 26183808)
- tris(chloroethyl)phosphate results in decreased cell population proliferation, in Testis, Leydig Cells (PMID 26183808)
- Chenodeoxycholic Acid inhibits the reaction [[tris(chloroethyl)phosphate affects cholesterol metabolic process] which results in decreased abundance of Cholesterol, HDL], in Liver (PMID 35780845)
- Chenodeoxycholic Acid inhibits the reaction [[tris(chloroethyl)phosphate affects cholesterol metabolic process] which results in increased abundance of Cholesterol, LDL], in Serum (PMID 35780845)
- Chenodeoxycholic Acid inhibits the reaction [[tris(chloroethyl)phosphate affects cholesterol metabolic process] which results in increased abundance of Cholesterol, LDL], in Liver (PMID 35780845)
- tris(chloroethyl)phosphate affects cholesterol metabolic process, in Serum (PMID 35780845)
- tris(chloroethyl)phosphate affects cholesterol metabolic process, in Liver (PMID 35780845)
- [tris(chloroethyl)phosphate affects cholesterol metabolic process] which results in decreased abundance of Cholesterol, HDL, in Liver (PMID 35780845)
- [tris(chloroethyl)phosphate affects cholesterol metabolic process] which results in increased abundance of Cholesterol, LDL, in Serum (PMID 35780845)
- [tris(chloroethyl)phosphate affects cholesterol metabolic process] which results in increased abundance of Cholesterol, LDL, in Liver (PMID 35780845)
- tris(chloroethyl)phosphate results in increased detection of oxidative stress, in Liver (PMID 35780845)
- [tris(chloroethyl)phosphate results in increased detection of oxidative stress] which results in increased abundance of Malondialdehyde, in Liver (PMID 35780845)
- [tris(2-butoxyethyl) phosphate co-treated with IMOL S-140 co-treated with tri-(2-chloroisopropyl)phosphate co-treated with tris(1,3-dichloro-2-propyl)phosphate co-treated with triphenyl phosphate co-treated with santicizer 148 co-treated with tris(chloroethyl)phosphate co-treated with 2-ethylhexyldiphenylphosphate co-treated with tributyl phosphate] results in decreased endochondral ossification, in Limb Buds, Cells, Cultured (PMID 33367866)
- tris(chloroethyl)phosphate affects epinephrine metabolic process, in Liver (PMID 35780845)
- [tris(chloroethyl)phosphate affects epinephrine metabolic process] which results in increased abundance of mandelic acid, in Liver (PMID 35780845)
- Chenodeoxycholic Acid inhibits the reaction [[tris(chloroethyl)phosphate affects fatty acid metabolic process] which results in decreased abundance of Fatty Acids, Nonesterified], in Liver (PMID 35780845)
- tris(chloroethyl)phosphate affects fatty acid metabolic process, in Serum (PMID 35780845)
- tris(chloroethyl)phosphate affects fatty acid metabolic process, in Liver (PMID 35780845)
- [tris(chloroethyl)phosphate affects fatty acid metabolic process] which results in decreased abundance of 2-methylhippuric acid, in Liver (PMID 35780845)
- [tris(chloroethyl)phosphate affects fatty acid metabolic process] which results in decreased abundance of Fatty Acids, Nonesterified, in Liver (PMID 35780845)
- [tris(chloroethyl)phosphate affects fatty acid metabolic process] which results in decreased abundance of phenylacetylglycine, in Liver (PMID 35780845)
- [tris(chloroethyl)phosphate affects fatty acid metabolic process] which results in increased abundance of Fatty Acids, Nonesterified, in Serum (PMID 35780845)
- tris(chloroethyl)phosphate affects glucose metabolic process, in Liver (PMID 35780845)
- [tris(chloroethyl)phosphate affects glucose metabolic process] which results in decreased abundance of Glucuronic Acid, in Liver (PMID 35780845)
- tris(chloroethyl)phosphate results in decreased glutathione biosynthetic process, in Liver (PMID 26183808)
- tris(chloroethyl)phosphate results in increased glutathione derivative biosynthetic process, in Leydig Cells, Cell Line (PMID 26049154)
- tris(chloroethyl)phosphate results in increased glutathione peroxidase activity, in Liver (PMID 26183808)
- tris(chloroethyl)phosphate results in decreased glutathione transferase activity, in Liver (PMID 26183808)
- tris(chloroethyl)phosphate results in increased leukocyte migration involved in inflammatory response, in Liver (PMID 35780845)
- Chenodeoxycholic Acid inhibits the reaction [tris(chloroethyl)phosphate results in increased lipid droplet formation], in Liver (PMID 35780845)
- tris(chloroethyl)phosphate results in increased lipid droplet formation, in Liver (PMID 35780845)
- tris(chloroethyl)phosphate affects NADP metabolic process, in Liver (PMID 35780845)
- [tris(chloroethyl)phosphate affects NADP metabolic process] which results in increased abundance of NADP, in Liver (PMID 35780845)
- tris(chloroethyl)phosphate affects nucleotide metabolic process, in Liver (PMID 35780845)
- [tris(chloroethyl)phosphate affects nucleotide metabolic process] which results in increased abundance of Inosine Monophosphate, in Liver (PMID 35780845)
- tris(chloroethyl)phosphate affects peptide metabolic process, in Liver (PMID 35780845)
- [tris(chloroethyl)phosphate affects peptide metabolic process] which results in increased abundance of Anserine, in Liver (PMID 35780845)
- tris(chloroethyl)phosphate results in increased positive regulation of cell death, in Leydig Cells, Cell Line (PMID 26049154)
- tris(chloroethyl)phosphate results in increased positive regulation of superoxide dismutase activity, in Leydig Cells, Cell Line (PMID 26049154)
- tris(chloroethyl)phosphate results in decreased positive regulation of testosterone secretion, in Leydig Cells, Cell Line (PMID 26049154)
- tris(chloroethyl)phosphate affects regulation of cell size, in Liver (PMID 35780845)
- tris(chloroethyl)phosphate affects ribonucleotide metabolic process, in Liver (PMID 35780845)
- [tris(chloroethyl)phosphate affects ribonucleotide metabolic process] which results in increased abundance of Nicotinamide Mononucleotide, in Liver (PMID 35780845)
- tris(chloroethyl)phosphate results in increased superoxide dismutase activity, in Liver (PMID 26183808)
- tris(chloroethyl)phosphate results in decreased testosterone biosynthetic process, in Testis (PMID 26183808)
- tris(chloroethyl)phosphate affects thiamine metabolic process, in Liver (PMID 35780845)
- [tris(chloroethyl)phosphate affects thiamine metabolic process] which results in increased abundance of Thiamine, in Liver (PMID 35780845)
- tris(chloroethyl)phosphate affects thyroid hormone metabolic process, in Liver (PMID 35780845)
- [tris(chloroethyl)phosphate affects thyroid hormone metabolic process] which results in increased abundance of Triiodothyronine, in Liver (PMID 35780845)
- Chenodeoxycholic Acid inhibits the reaction [[tris(chloroethyl)phosphate affects triglyceride metabolic process] which results in increased abundance of Triglycerides], in Serum (PMID 35780845)
- Chenodeoxycholic Acid inhibits the reaction [[tris(chloroethyl)phosphate affects triglyceride metabolic process] which results in increased abundance of Triglycerides], in Liver (PMID 35780845)
- tris(chloroethyl)phosphate affects triglyceride metabolic process, in Serum (PMID 35780845)
- tris(chloroethyl)phosphate affects triglyceride metabolic process, in Liver (PMID 35780845)
- [tris(chloroethyl)phosphate affects triglyceride metabolic process] which results in increased abundance of Triglycerides, in Serum (PMID 35780845)
- [tris(chloroethyl)phosphate affects triglyceride metabolic process] which results in increased abundance of Triglycerides, in Liver (PMID 35780845)
